pathway: Miscellaneous

ModelSEED model template for fungi. Each reaction is followed by the functional roles that bring it into a model.

L-Glutamate [outside] + H+ [outside] <=> L-Glutamate [inside] + H+ [inside] (rxn05297; conditional)
  requires: Proton/glutamate symport protein OR Glutamate-aspartate carrier protein